ISR1 (SGD:S000006310)
Organism: Saccharomyces cerevisiae S288C
Type: Gene Ontology causal activity model

Annotated activities:
- ISR1 acts in negative regulation of UDP-N-acetylglucosamine biosynthetic process [mutant phenotype: PMID 32579556]
- ISR1 acts in peptidyl-threonine phosphorylation (input GFA1) [mutant phenotype: PMID 32579556]
- ISR1 acts in peptidyl-serine phosphorylation (input GFA1) [mutant phenotype: PMID 32579556]
- ISR1 has protein kinase activity [sequence similarity: PMID 9720220]
Other statements:
- ISR1 has no recorded location [no data found: GO_REF:0000015]